Possible Homo sapiens genes, matched automatically to the figure's text: YY1, JUND, JUN, CRYAA, HOMER2, HSPB1, RHOA, DIAPH1, TGFB1, PSMB10, TNF, CD82, FASN, SLC27A1, IL2, RGS16, DUSP1, CDKN2A

Caption: Pathway analysis. Figures 3–7 represent signaling pathways for 58 focus genes selected from Table 3 by Ingenuity Systems software (Redwood City, CA. The following signaling cascades are shown: JUN, TNF, and CDKN2A signaling cascade affecting: DNA replication; recombination and repair; immune response; and cell cycle (Fig. 3); TGFB1 signaling cascade affecting: cell morphology; cancer; and tumor morphology (Fig. 4); CTNB1 signaling cascade affecting: cell signaling; gene expression; and cell cycle (Fig. 5); INS1/hRAS signaling cascade affecting: carbohydrate metabolism; endocrine disorders; and metabolic disease (Fig. 6); and MYC signaling cascade affecting: viral function; gene expression; and cell Cycle (Fig. 7). Differentiating groups (per Table 3) are overlaid onto the signaling diagrams, and abbreviated: FU, fungal; FI, fish oil; CO, combination diet. When CO was the differentiating group, absolute differences between FU and FI are indicated. Intracellular location of focus genes (subscripts) are annotated: C, cytoplasm; E, extracellular; N, nucleus; P, plasma membrane; U, unknown. Major canonical functional/signaling categories associated with genes in the figures identified by the software, are shown in yellow boxes.
Paper: How dietary arachidonic- and docosahexaenoic- acid rich oils differentially affect the murine hepatic transcriptome. Alvin Berger, et al. Lipids Health Dis. 2006;5:10-10. PMC1479345, Figure 3
Pathway figure: Pathway analysis
